Setmelanotide
KEGG drug group DG03132

[Members]
D11927  Setmelanotide (USAN/INN)
D11928  Setmelanotide acetate  <US>
D11929  Setmelanotide hydrochloride (USAN)

[Comment]
ATC code: A08AA12
